ROR2 mutation
KEGG variant 4920v1, Homo sapiens
Type: Loss of function
Gene: ROR2  tyrosine-protein kinase transmembrane receptor ROR2 isoform 1 precursor

Variations:
- mutations; OmimVar: 602337

Networks:
- WNT signaling (nt06505)

Diseases:
- Brachydactyly (H00482)
- Robinow syndrome (H00485)

References:
- Curto J et al. CK1epsilon and p120-catenin control Ror2 function in noncanonical Wnt signaling. Mol Oncol 12:611-629 (2018) doi:10.1002/1878-0261.12184
- Wang B et al. Disruption of PCP signaling causes limb morphogenesis and skeletal defects and may underlie Robinow syndrome and brachydactyly type B. Hum Mol Genet 20:271-85 (2011) doi:10.1093/hmg/ddq462
